Lutein
Rattus norvegicus, Comparative Toxicogenomics Database, MeSH D014975

Lutein results in decreased expression of protein:
- Ins1 (PMID 12949374)

Interactions in context:
- Lutein inhibits the reaction [Isoproterenol results in increased activity of CKB protein] (PMID 34435724)
- Lutein inhibits the reaction [Isoproterenol results in decreased expression of DES protein] (PMID 34435724)
- [Lutein co-treated with alpha-Tocopherol] results in decreased expression of INS1 protein (PMID 12949374)
- [Lutein co-treated with Ascorbic Acid] results in decreased expression of INS1 protein (PMID 12949374)
- Lutein inhibits the reaction [Isoproterenol results in increased expression of MIAT] (PMID 34435724)
- Lutein inhibits the reaction [Isoproterenol results in decreased expression of MIR200A mRNA] (PMID 34435724)
- Lutein inhibits the reaction [Isoproterenol results in decreased expression of NFE2L2 protein] (PMID 34435724)
- Lutein inhibits the reaction [Isoproterenol results in decreased expression of TNNT2 protein] (PMID 34435724)
- Lutein inhibits the reaction [Isoproterenol results in decreased expression of TXN protein] (PMID 34435724)
- Lutein inhibits the reaction [Isoproterenol results in increased expression of TXNIP protein] (PMID 34435724)

Effects on cell and tissue processes:
- Lutein inhibits the reaction [[Isoproterenol affects glutathione metabolic process] which results in decreased abundance of Glutathione], in Heart (PMID 34435724)
- Lutein inhibits the reaction [[Isoproterenol affects lipid catabolic process] which results in increased abundance of Thiobarbituric Acid Reactive Substances], in Heart (PMID 34435724)
- [alpha-Tocopherol co-treated with Lutein] affects response to oxidative stress, in Liver (PMID 12949374)
- [Ascorbic Acid co-treated with Lutein] results in decreased response to oxidative stress, in Liver (PMID 12949374)
